Caption: The multi-directional role of mitochondria during cold stress. The mitochondria are both the target of cold stress and the central hub that coordinates the cell response to it. During cold stress, the energy metabolism of these organelles changes in order to maintain the functionality of the entire cell. Insects faced with cold stress change their cellular metabolism, which often results in increased accumulation of ROS by mitochondria. Consequently, the mitochondrial antioxidant system during cold stress is modulated to counteract the negative effects of cold-associated ROS formation []. It is also increasingly obvious that the mitochondrial integrity and cellular signaling associated with mitochondria are essential for sustaining ion and energetic homeostasis of the cell and its survival []. Tight regulation of apoptosis by mitochondrial pathway is essential for survival as the stimulated activity of caspases is not solely the indicator of apoptosis but besides, it demonstrates nonapoptotic functions i.e., control of a cell shape, cell migration or proliferation. Mitochondria may also take part in heat dissipation which is caused by uncoupling of the respiration by these organelles []. If these mechanisms fail to adapt the cell to prevail the cold stress and the accumulation of cold-injuries is increasing, the mitochondria commence the processes leading to the programmed cell death pathway via apoptosis to utilize and recycle damaged cells and their components []. Green arrows indicate mitochondria regulated processes leading to the cell survival pathway, whereas red arrows processes leading to cell death
Paper: Mitochondria as a target and central hub of energy division during cold stress in insects. Jan Lubawy, et al. Front Zool. 2022;19:1. PMC8740437, F1
Pathway figure: Mitochondria as a target and central hub of energy division during cold stress in insects
